Reaction: Periplasmic lipopolysaccharide group O:9 46 27 with a short O antigen polysaccharide [side 1] = Periplasmic lipopolysaccharide group O:9 46 27 with a short O antigen polysaccharide [side 2]
Mass and charge balanced. Transport between compartments.
Compounds:
- Periplasmic lipopolysaccharide group O:9 46 27 with a short O antigen polysaccharide (MNXM1092204; biggM:LPS9_46_27_ST)

The same reaction in each source database:
- BiGG: Periplasmic lipopolysaccharide group O:9 46 27 with a short O antigen polysaccharide [model boundary] = Periplasmic lipopolysaccharide group O:9 46 27 with a short O antigen polysaccharide [periplasm]
- BiGG: Periplasmic lipopolysaccharide group O:9 46 27 with a short O antigen polysaccharide [extracellular] = Periplasmic lipopolysaccharide group O:9 46 27 with a short O antigen polysaccharide [periplasm]

Names: Lipopolysaccharide with a short O-antigenconsisting of 15 repeat unitsgroup O:9 46 27 export; Lipopolysaccharide with long O-antigen consisting of 25 repeat units group O:9 46 27 lpt translocase via ATP binding cassette

Source identifiers: BiGG DM_LPS9_46_27_ST_p, BiGG LPS9_46_27TL
MetaNetX MNXR155897
